Organism: Homo sapiens
Source: PhosphoSitePlus regulatory sites

Modified sites with a known effect (1):
- S191 phosphorylation: GRAQLLWsPWSPLDQ | function: molecular association, regulation | protein binding: CCNA1 (induced); CCNA2 (induced) | note: Cyclin A1-CDK2 or Cyclin  A2-CDK2 complex | PMID 15159402

Protein: INCA1 (inhibitor of CDK, cyclin A1 interacting protein 1)
Protein type: Cell cycle regulation
UniProt: Q0VD86
